NO3 transport in an organism that the file does not name
Subsystem of OptFlux repository model iLB1027, a genome-scale metabolic model of an organism that the file does not name. It holds 1 reaction and 1 gene.
The model file names no subsystems; reactions are grouped by the subsystem or pathway that their identifiers have in BiGG, VMH, KEGG or MetaCyc, so a group may be only a fragment of its pathway.

reaction | equation | compartment | EC | gene rule | PMID
NO3t_e: Nitrate transport, extracellular | Nitrate [extracellular space] ⇌ Nitrate [cytoplasm] | several | - | G_301227 | -